Serpinb9b: innate immunity interactions
Curated in InnateDB. Organism: Mus musculus.

GZMB interacts with Serpinb9b (physical association). comigration in sds page, PMID 16405655